# (1S,2R,4S)-Neo-dihydrocarveol
KEGG compound C11416

Properties
- Formula: C10H18O
- Exact mass: 154.1358
- Mol weight: 154.25

Reactions
- (1S,2R,4S)-Neo-dihydrocarveol + NAD+ <=> (1S,4S)-Dihydrocarvone + NADH + H+ (R06385, EC 1.1.1.296)

Pathways
- Limonene and pinene degradation (map00903)

Classification
- Lipids > PR  Prenol lipids > PR01 Isoprenoids > PR0102 C10 isoprenoids (monoterpenes) > PR010209 Menthane monoterpenoids
- Phytochemical compounds > Terpenoids > Monoterpenoids (C10) > Cyclic monoterpenes

Cross-references
- PubChem: 13590
- ChEBI: 158
- LIPIDMAPS: LMPR0102090040
- J-GLOBAL: J1.369.828G
